EC 1.13.11.43: lignostilbene alphabeta-dioxygenase

Class: Oxidoreductases (EC 1.-.-.-) > Acting on single donors with incorporation of molecular oxygen (oxygenases). The oxygen incorporated need not be derived from O2 (EC 1.13.-.-) > With incorporation of two atoms of oxygen (EC 1.13.11.-)
Reaction catalysed:
- 1,2-bis(4-hydroxy-3-methoxyphenyl)ethylene + O2 = 2 vanillin
Rhea reactions: 1,2-bis(4-hydroxy-3-methoxyphenyl)ethylene + O2 = 2 vanillin (RHEA:21340)
Comments:
- The enzyme catalyzes oxidative cleavage of the interphenyl double bond in the synthetic substrate and lignin-derived stilbenes.
- It is responsible for the degradation of a diarylpropane-type structure in lignin.
Cofactors recorded on its proteins: Fe(2+) (2)

Swiss-Prot proteins (2 in 1 organisms):
- Sphingomonas paucimobilis (Pseudomonas paucimobilis): Q53353, lsdB (Q52008)
